adenine and adenosine salvage V (MetaCyc pathway)

3 reactions in ModelSEED biochemistry, ordered through shared intermediates.

1. H2O + H+ + Adenosine => NH3 + Inosine
  Adenosine aminohydrolase, rxn01137; EC 3.5.4.4; dG'0 -3.5 +/- 0.6 kcal/mol (openTECR)
2. ATP + Inosine <=> ADP + H+ + IMP
  ATP:inosine 5'-phosphotransferase, rxn00835; EC 2.7.1.73; dG'0 -5.1 +/- 0.5 kcal/mol (eQuilibrator)
3. Phosphate + Adenosine <=> Adenine + Ribose 1-phosphate
  Adenosine:phosphate alpha-D-ribosyltransferase, rxn01138; EC 2.4.2.1; dG'0 1.7 +/- 0.9 kcal/mol (openTECR)

Classes: Adenine and Adenosine Salvage; Purine Nucleotide Salvage; Purine Nucleotide Biosynthesis; Nucleoside and Nucleotide Biosynthesis